SEED subsystem: pyrimidine conversions v2

Functional roles, each with the reactions it catalyses.

Nucleoside diphosphate kinase (EC 2.7.4.6)
  ATP + UDP <=> ADP + UTP (rxn00117)
  ATP + GDP <=> ADP + GTP (rxn00237)
  ATP + CDP <=> ADP + CTP (rxn00409)
  ATP + IDP <=> ADP + ITP (rxn00515)
  ATP + dADP <=> ADP + dATP (rxn00839)
  ATP + dGDP <=> ADP + dGTP (rxn01353)
  ATP + dTDP <=> ADP + TTP (rxn01512)
  ATP + dCDP <=> ADP + dCTP (rxn01673)
  ATP + dUDP <=> ADP + dUTP (rxn01678)
Uridine kinase (EC 2.7.1.48)
  ATP + Cytidine <=> ADP + CMP + H+ (rxn00365)
  UTP + Cytidine <=> UDP + CMP + H+ (rxn00368)
  GTP + Cytidine <=> GDP + CMP + H+ (rxn00369)
  ATP + Uridine <=> ADP + H+ + UMP (rxn00709)
  GTP + Uridine <=> GDP + H+ + UMP (rxn00713)
  ITP + Uridine <=> H+ + IDP + UMP (rxn00715)
5'-nucleotidase (EC 3.1.3.5)
  H2O + AMP => Phosphate + Adenosine (rxn00132)
  H2O + CMP => Phosphate + Cytidine (rxn00363)
  H2O + UMP => Phosphate + Uridine (rxn00708)
  H2O + IMP <=> Phosphate + Inosine (rxn00831)
  H2O + GMP <=> Phosphate + Guanosine (rxn00913)
  H2O + dTMP <=> Phosphate + Thymidine (rxn01145)
  H2O + dCMP => Phosphate + Deoxycytidine (rxn01218)
  H2O + dGMP => Phosphate + Deoxyguanosine (rxn01445)
  H2O + dAMP => Phosphate + Deoxyadenosine (rxn01507)
  H2O + dUMP => Phosphate + Deoxyuridine (rxn01521)
  H2O + Nicotinamide ribonucleotide <=> Phosphate + N-Ribosylnicotinamide (rxn01670)
  H2O + XMP <=> Phosphate + Xanthosine (rxn01961)
  H2O + Nicotinate ribonucleotide => Phosphate + Nicotinate D-ribonucleoside (rxn02400)
Purine nucleoside phosphorylase (EC 2.4.2.1)
  Phosphate + Adenosine <=> Adenine + Ribose 1-phosphate (rxn01138)
  Phosphate + Inosine <=> HYXN + Ribose 1-phosphate (rxn01358)
  Phosphate + Deoxyguanosine <=> Guanine + deoxyribose-1-phosphate (rxn01446)
  Phosphate + Guanosine <=> Guanine + Ribose 1-phosphate (rxn01548)
  Phosphate + N-Ribosylnicotinamide <=> H+ + Nicotinamide + Ribose 1-phosphate (rxn01646)
  Phosphate + Nicotinate D-ribonucleoside <=> H+ + Niacin + Ribose 1-phosphate (rxn01647)
  Phosphate + Xanthosine <=> XAN + Ribose 1-phosphate (rxn01649)
  Phosphate + Deoxyuridine <=> Uracil + deoxyribose-1-phosphate (rxn01799)
  Phosphate + Deoxyadenosine <=> Adenine + deoxyribose-1-phosphate (rxn01859)
  Phosphate + Deoxyinosine <=> HYXN + deoxyribose-1-phosphate (rxn01985)
Thymidine phosphorylase (EC 2.4.2.4)
  Phosphate + Thymidine <=> Thymine + deoxyribose-1-phosphate (rxn01146)
Pyrimidine-nucleoside phosphorylase (EC 2.4.2.2)
  Phosphate + Uridine <=> Uracil + Ribose 1-phosphate (rxn01366)
  Phosphate + Cytidine <=> Cytosine + Ribose 1-phosphate (rxn01648)
  Phosphate + Deoxyuridine <=> Uracil + deoxyribose-1-phosphate (rxn01799)
Uridine phosphorylase (EC 2.4.2.3)
  Phosphate + Uridine <=> Uracil + Ribose 1-phosphate (rxn01366)
Uracil phosphoribosyltransferase (EC 2.4.2.9)
  PPi + UMP <=> Uracil + PRPP (rxn00711)
Cytidylate kinase (EC 2.7.4.14)
  ATP + CMP <=> ADP + CDP (rxn00364)
  ITP + Cytidine <=> CMP + H+ + IDP (rxn00707)
  ATP + dCMP <=> ADP + dCDP (rxn01219)
Deoxycytidine triphosphate deaminase (EC 3.5.4.13)
  H2O + CTP + H+ => NH3 + UTP (rxn00407)
  H2O + H+ + dCTP <=> NH3 + dUTP (rxn01672)
CTP synthase (EC 6.3.4.2)
  ATP + NH3 + UTP <=> ADP + Phosphate + CTP + 2 H+ (rxn00410)
  H2O + ATP + L-Glutamine + UTP <=> ADP + Phosphate + L-Glutamate + CTP + 2 H+ (rxn00412)
Bis(5'-nucleosyl)-tetraphosphatase (asymmetrical) (EC 3.6.1.17)
  H2O + UppppU => UTP + 2 H+ + UMP (rxn00714)
Cytosine deaminase (EC 3.5.4.1)
  H2O + H+ + Cytosine => NH3 + Uracil (rxn00717)
  H2O + H+ + 5-Methylcytosine => NH3 + Thymine (rxn01025)
2',3'-cyclic-nucleotide 2'-phosphodiesterase (EC 3.1.4.16)
  H2O + 2',3'-Cyclic AMP => H+ + 3'-AMP (rxn02521)
  H2O + 2',3'-Cyclic UMP => H+ + 3'-UMP (rxn02522)
  H2O + 2',3'-Cyclic CMP => H+ + 3'-CMP (rxn02762)
  H2O + 2',3'-Cyclic GMP => H+ + Gp (rxn03483)
Thioredoxin reductase (EC 1.8.1.9)
  NADPH + H+ + trdox <=> NADP + trdrd (rxn05289)
Thymidine kinase (EC 2.7.1.21)
  ATP + Thymidine <=> ADP + H+ + dTMP (rxn01143)
  ATP + Deoxyuridine <=> ADP + H+ + dUMP (rxn01518)
Deoxycytidine kinase (EC 2.7.1.74)
  ATP + Deoxycytidine <=> ADP + H+ + dCMP (rxn01220)
Deoxycytidylate 5-hydroxymethyltransferase (EC 2.1.2.8)
  H2O + 5-10-Methylenetetrahydrofolate + dCMP <=> Tetrahydrofolate + 5-Hydroxymethyldeoxycytidylate (rxn01223)
Cytidine deaminase (EC 3.5.4.5)
  H2O + H+ + Cytidine => NH3 + Uridine (rxn01368)
  H2O + H+ + Deoxycytidine => NH3 + Deoxyuridine (rxn01800)
Thymidylate kinase (EC 2.7.4.9)
  ATP + dTMP <=> ADP + dTDP (rxn01513)
Thymidylate synthase (EC 2.1.1.45)
  5-10-Methylenetetrahydrofolate + dUMP => dTMP + Dihydrofolate (rxn01520)
Thymidylate synthase (FAD) (EC 2.1.1.148)
  5-10-Methylenetetrahydrofolate + dUMP + FADH2 => FAD + Tetrahydrofolate + dTMP (rxn04464)

Class: Experimental Subsystems > Pyrimidines